EC 1.8.3.3: glutathione oxidase

Reaction catalysed:
- 2 glutathione + O2 = glutathione disulfide + H2O2
Comments:
- Also acts, more slowly, on L-cysteine and several other thiols.
Class: Oxidoreductases (EC 1.-.-.-) > Acting on a sulfur group of donors (EC 1.8.-.-) > With oxygen as acceptor (EC 1.8.3.-)
Rhea reactions: 2 glutathione + O2 = glutathione disulfide + H2O2 (RHEA:24112)
